Spliceosome dynamics during the catalytic steps

Organism: Plasmodium falciparum 3D7
Source: Malaria Parasite Metabolic Pathways (MPMP)

Category: Genetic Information Processing > Transcription- Biogenesis of RNA

Roles in the map and the genes that fill them:
- Cwc25: PF3D7_0403200 (pre-mRNA splicing factor, putative)
- Prp16 (EC 3.6.4.13): PF3D7_1364300 (pre-mRNA-splicing factor ATP-dependent RNA helicase PRP16)
- Prp18: PF3D7_0922700 (pre-mRNA-splicing factor 18, putative)
- Prp2 (EC 3.6.4.13): PF3D7_1231600 (pre-mRNA-splicing factor ATP-dependent RNA helicase PRP2, putative)
- Prp22 (EC 3.6.4.13): PF3D7_1030100 (pre-mRNA-splicing factor ATP-dependent RNA helicase PRP22, putative)
- SF3a: PF3D7_0924700 (splicing factor 3A subunit 3, putative)
- SF3b: PF3D7_1461600 (splicing factor 3B subunit 2, putative)
- Slu7: PF3D7_0610100 (pre-mRNA-splicing factor SLU7, putative); PF3D7_1348200 (step II splicing factor, putative)
- U1: PF3D7_0218500 (small nuclear ribonucleoprotein Sm D2, putative); PF3D7_0812700 (U1 small nuclear ribonucleoprotein c, putative); PF3D7_0822300 (small nuclear ribonucleoprotein G, putative); PF3D7_0935000 (U2 small nuclear ribonucleoprotein B'', putative); PF3D7_1126900 (small nuclear ribonucleoprotein F, putative); PF3D7_1243100 (zinc finger protein, putative); PF3D7_1306900 (U1 small nuclear ribonucleoprotein A, putative); PF3D7_1367100 (U1 small nuclear ribonucleoprotein 70 kda homolog, putative); PF3D7_1402400 (zinc finger protein, putative)
- U2: PF3D7_0319500 (RNA-binding protein, putative); PF3D7_0728900 (RNA-binding protein, putative); PF3D7_0935000 (U2 small nuclear ribonucleoprotein B'', putative); PF3D7_1369700 (U2 small nuclear ribonucleoprotein A', putative)
- U4/U6.U5: PF3D7_0520300 (U6 snRNA-associated Sm-like protein LSm2, putative); PF3D7_0818000 (U4/U6.U5 small nuclear ribonucleoprotein, putative); PF3D7_0822300 (small nuclear ribonucleoprotein G, putative); PF3D7_0822800 (U5 small nuclear ribonucleoprotein 40 kda protein, putative); PF3D7_1003800 (U5 small nuclear ribonucleoprotein component, putative); PF3D7_1110200 (pre-mRNA-processing factor 6, putative); PF3D7_1309300 (U4/U6 small nuclear ribonucleoprotein PRP3, putative); PF3D7_1343900 (U4/U6 small nuclear ribonucleoprotein PRP4, putative)
